# CYB5B protein (gene CYB5B, UniProt Q0P5F6, BMDBP01435)

Organism: Bos taurus
Type: enzyme
General function: Involved in heme binding

## Associated metabolites
Heme